1-deoxy-D-xylulose-5-phosphate synthase (gene DXS, UniProt Q18B68, HMDBP13144); also called 1-deoxyxylulose-5-phosphate synthase, DXP synthase, DXPS

Organism: Clostridioides difficile 630
EC: 2.2.1.7
Specific function: Catalyzes the acyloin condensation reaction between C atoms 2 and 3 of pyruvate and glyceraldehyde 3-phosphate to yield 1-deoxy-D-xylulose-5-phosphate (DXP).
Domains: Transket_pyr (PF02779), Transketolase_C (PF02780), DXP_synthase_N (PF13292)

Pathways
1-deoxy-D-xylulose 5-phosphate biosynthesis; Biosynthesis of secondary metabolites (map01110); Terpenoid backbone biosynthesis (map00900); Thiamine metabolism (map00730)

Gene Ontology
Biological process: terpenoid biosynthetic process; thiamine biosynthetic process; 1-deoxy-D-xylulose 5-phosphate biosynthetic process
Molecular function: magnesium ion binding; thiamine pyrophosphate binding; 1-deoxy-D-xylulose-5-phosphate synthase activity

References
PMID 16804543